FBXW5
Type: protein
Organism: Homo sapiens
Identifier: Q969U6
Protein name: F-box/WD repeat-containing protein 5

Targets:
- FBXW5 destabilizes SASS6 by ubiquitination. PMID 21725316
- FBXW5 destabilizes SEC23B by ubiquitination. PMID 30596474